# HEMGN
Organism: Homo sapiens
Identifier: Q9BXL5
Protein name: Hemogen

Regulation collected from pathway and interaction resources:
GATA1 (Erythroid transcription factor) activates (majority of sources) or inhibits HEMGN [ARACNe-GTEx, ENCODE-proximal, ExTRI, NTNU.Curated, TRRUST, DoRothEA confidence A; PMID 18599389, 20564185]
Binding partners, no direction known: CTBP1 [HINT, InnateDB, Lit-BM-17; PMID 24740910, 21988832]; FBL [HINT, Lit-BM-17; PMID 22712502, 24740910]; NPM1 [HINT, IntAct, Lit-BM-17; PMID 22712502, 24740910]; SP100 [HINT, Lit-BM-17; PMID 22712502, 24740910]

Intercellular roles and location: intracellular
NetPath pathways: Thymic stromal lymphopoietin (TSLP)